Organism: Arabidopsis thaliana
Source: PlantGSEA

Genes (52):
AGD11, AT1G05990, AT1G12310, AT1G18210, AT1G18530, AT1G21550, AT1G24620, AT1G32250, AT1G62820, AT1G73630, AT1G76640, AT2G36180, AT2G41090, AT2G41410, AT3G01830, AT3G03000, AT3G03400, AT3G03410, AT3G03430, AT3G10190, AT3G24110, AT3G25600, AT3G29000, AT3G47480, AT3G59440,
AT3G59450, AT4G03290, AT4G26470, AT5G17470, AT5G39670, CAM1, CAM2, CAM3, CAM4, CAM5, CAM7, CAM8, CAM9, CEN2, CML11, CML23, CML30, CML37, CML38, CML41, CML42, CML43, MSS3, PC1, TCH2,
TCH3, UNE14

Gene set: EF-HAND_CONTAINING_PROTEINS_GROUP_IV
EF-hand containing proteins ,Group IV
Collection: other
